Organism: Homo sapiens

Regulation collected from pathway and interaction resources:
1. GNAS (Neuroendocrine secretory protein 55) acts on [this gene product] [BioGRID, CellTalkDB, Cellinker, EMBRACE, Fantom5, HINT, HPRD, Lit-BM-17, Ramilowski2015, STRING, iTALK; PMID 12488443, 11895442, 16114876, 16352729, 16460020, 38335293]
2. GNAS (Protein ALEX) acts on [this gene product] [BioGRID, CellTalkDB, Cellinker, EMBRACE, Fantom5, HINT, HPRD, Lit-BM-17, Ramilowski2015, STRING, iTALK; PMID 12488443, 11895442, 16114876, 16352729, 16460020, 38335293]
3. GNAS (Guanine nucleotide-binding protein G(s) subunit alpha isoforms short) acts on [this gene product] [BioGRID, CellTalkDB, Cellinker, EMBRACE, Fantom5, HINT, HPRD, Lit-BM-17, Ramilowski2015, STRING, iTALK; PMID 12488443, 11895442, 16114876, 16352729, 16460020, 38335293]
4. GNAS (Guanine nucleotide-binding protein G(s) subunit alpha isoforms XLas) acts on [this gene product] [BioGRID, CellTalkDB, Cellinker, EMBRACE, Fantom5, HINT, HPRD, Lit-BM-17, Ramilowski2015, STRING, iTALK; PMID 12488443, 11895442, 16114876, 16352729, 16460020, 38335293]
5. PRKCA (Protein kinase C alpha type) acts on [this gene product] [HPRD, PhosphoNetworks, PhosphoPoint, PhosphoSite, SIGNOR, iPTMnet, phosphoELM; PMID 9722557, 12016224]
6. PTGIS complex acts on [this gene product] [CellChatDB, CellPhoneDB; PMID 21508345, 34949672]
7. GHRL (Appetite-regulating hormone) acts on [this gene product] [CellTalkDB; PMID 32103204]
8. SPI1 (Transcription factor PU.1) acts on [this gene product] [SPIKE; PMID 19118563]
9. SPI1 (Transcription factor PU.1) induces transcription of [this gene product] [DoRothEA-A, ExTRI, HTRI, HTRIdb, TFe, TRRUST, DoRothEA confidence A; PMID 19118563, 22381139]
10. FLT1 (Vascular endothelial growth factor receptor 1) regulates transcription of [this gene product] [HTRIdb; PMID 19118563]
11. POU2F1 (POU domain, class 2, transcription factor 1) induces transcription of [this gene product] [DoRothEA-A, ExTRI, HTRI, HTRIdb, NTNU.Curated, TRRUST, DoRothEA confidence A; PMID 19118563]
12. SP1 (Transcription factor Sp1) induces transcription of [this gene product] [DoRothEA-A, HTRI, HTRIdb, TRRUST, DoRothEA confidence A; PMID 19118563]
13. 5280723 acts on [this gene product] [Guide2Pharma; PMID 11454473, 17704830]
14. 5282411 acts on [this gene product] [Guide2Pharma; PMID 372237]
15. Phosphorylation at Ser328 by PRKCA [HPRD, KEA, PhosphoNetworks, PhosphoSite, SIGNOR, phosphoELM; PMID 9722557]
16. Binding partners, no direction known: PDE6D [HPRD, Lit-BM-17; PMID 16527812]; [this gene product] [BioGRID, Lit-BM-17; PMID 15194446, 20522800]; RAB11A [HINT, Lit-BM-17; PMID 18832025, 21653824, 20395296]; TBXA2R [HINT, Lit-BM-17; PMID 20522800, 23493750, 15471868]

Intercellular roles and location: adhesion, cell adhesion, cell surface, extracellular, intracellular, plasma membrane, plasma membrane transmembrane, receptor, transmembrane

Target: PTGIR
Identifier: P43119
Protein name: Prostacyclin receptor